glycolaldehyde
Bos taurus, Comparative Toxicogenomics Database, MeSH C010972

Glycolaldehyde results in decreased activity of protein:
- CTSB, CTSL (PMID 16671891)

Glycolaldehyde affects the metabolism of protein:
- ALB (PMID 11487471)

Glycolaldehyde results in increased metabolism of protein:
- ALB (PMID 20561512)

Interactions in context:
- Fenton's reagent promotes the reaction [glycolaldehyde results in increased metabolism of ALB protein] (PMID 20561512)
